EC 6.3.4.10: biotin-[propionyl-CoA-carboxylase (ATP-hydrolysing)] ligase (BRENDA) (part 1 of 2)
Reaction: ATP + biotin + apo-[propionyl-CoA:carbon-dioxide ligase (ADP-forming)] = AMP + diphosphate + [propionyl-CoA:carbon-dioxide ligase (ADP-forming)]
Class: Ligases > Forming carbon-nitrogen bonds > Other carbon-nitrogen ligases
Synonyms: Synthetase, biotin-propionyl coenzyme A carboxylase, Biotin-[propionyl-CoA-carboxylase (ATP-hydrolysing)] synthetase, Biotin-propionyl coenzyme A carboxylase synthetase, Propionyl coenzyme A holocarboxylase synthetase, HCS, Holocarboxylase synthetase, biotin protein ligase, BPL, HLCS
KEGG pathways: Biotin metabolism

Protein:
- Gallus gallus, Bos taurus, Homo sapiens, Oryctolagus cuniculus, Rattus norvegicus, eukaryota, Arabidopsis thaliana, Saccharomyces cerevisiae, Drosophila melanogaster [Murthy 1974, Suzuki 1997, Taroni 1991, Suzuki 1994, Siegel 1965, Chiba 1994, Tissot 1997, Cronan 1995, Pacheco-Alvarez 2004, Hassan 2010, Zempleni 2009, Yokoi 2009, Tammachote 2009, Lee 2010, Nyhan 2009, Wijeratne 2010, Hassan 2009, Healy 2009, Singh 2011, Rios-Avila 2011, Bao 2011a, Bao 2010, Reyes-Carmona 2011, Xue 2013, Bao 2011b]
- further papers [Li 2013, Donti 2016]
- 2 enzyme forms: the major form is specific for the cytosol compartment, whereas the minor form is present in mitochondria as well as in chloroplasts; Pisum sativum [Tissot 1997]
- holocarboxylase synthetase catalyzes the biotinylation of the four biotin-dependent carboxylases found in human, mitochondrial propionyl-CoA carboxylase, pyruvate carboxylase, beta-methylcrotonyl-CoA carboxylase, and cytosolic acetyl-CoA carboxylase; Homo sapiens [Dupuis 1996]
- three isozymes that differ at the N-terminus; Homo sapiens [Bailey 2010]
- two isozymes that differ at the amino terminus by 57 amino acids; Homo sapiens [Ingaramo 2009]
- bpl (F9VNG7) (cf. EC 6.3.4.15); Sulfurisphaera tokodaii, Sulfurisphaera tokodaii DSM 16993 [Miyao 2015]

Natural substrates and products:
- although mammals have multiple biotin-dependent enzymes there is only a single gene encoding holocarboxylase synthetase, HCS, responsible for all cellular biotinylation. The enzyme catalyzes the reactions of EC 6.3.4.10, EC 6.3.4.11, and EC 6.3.4.15, overview; Homo sapiens [Bailey 2010]
- holocarboxylase synthetase catalyzes the attachment of biotin to the epsilon-amino group of a specific lysine residue in apocarboxylases, biotinylation of biotin-dependent carboxylases requires ATP and proceeds in the following two steps; Homo sapiens [Zempleni 2009]
- holocarboxylase synthetase, HCS, catalyzes the binding of biotin to lysines in carboxylases and histones in two steps. First, HCS catalyzes the synthesis of biotinyl-5'-AMP, and second, the biotinyl moiety is ligated to lysine residues, binding structure, modelling, overview; Homo sapiens [Hassan 2010]
- the enzyme is critical to utilization of exogenous or dietary biotin and responds to biotin deprivation by reduction in the steady state level of their mRNAs. The free biotin is directed to brain because the reduction in holocarboxylase synthetase, sodium-dependent multivitamin-transporter and carboxylase mRNAs in liver reduces their capacity to utilize biotin while leaving free biotin in circulation; Rattus norvegicus [Pacheco-Alvarez 2004]
- additional information; comment, then products: the enzyme catalyzes the reactions of EC 6.3.4.10, EC 6.3.4.11, and EC 6.3.4.15, overview (not stated); Homo sapiens [Yokoi 2009]
- ATP + biotin + apo-[propanoyl-CoA:carbon-dioxide ligase (ADP-forming)] -> ?; Oryctolagus cuniculus [Siegel 1965]
- ATP + biotin + apo-[propanoyl-CoA:carbon-dioxide ligase (ADP-forming)] -> ? (its deficiency causes biotin-responsive multiple carboxylase deficiency in humans); Homo sapiens [Suzuki 1994]
- ATP + biotin + apo-[propanoyl-CoA:carbon-dioxide ligase (ADP-forming)] -> ? (plays an essential role in biotin utilization); eukaryota [Suzuki 1994]
- ATP + biotin + apo-[propionyl CoA carboxylase] -> AMP + diphosphate + propionyl CoA carboxylase; Homo sapiens [Bailey 2010, Lee 2010]
- ATP + biotin + apo-[propionyl-CoA carboxylase] -> AMP + diphosphate + propionyl-CoA carboxylase; Homo sapiens [Zempleni 2009, Nyhan 2009, Wijeratne 2010, Hassan 2009]
- ATP + biotin + apo-[propionyl-CoA:carbon-dioxide ligase (ADP-forming)] -> AMP + diphosphate + [propionyl-CoA:carbon-dioxide ligase (ADP-forming)]; Homo sapiens [Bao 2011b, Li 2013]
- ATP + biotin + apocarboxylase -> AMP + diphosphate + holocarboxylase; Homo sapiens [Ingaramo 2009]
- ATP + biotin + histone H4 -> AMP + diphosphate + biotin-histone H4 (biotinylation at Lys12 especially in telomeric repeats, overview); Homo sapiens [Wijeratne 2010]

Substrates and products:
- HCS catalyzes the ATP-dependent biotinylation of the four biotin-dependent carboxylases found in humans; Homo sapiens [Dupuis 1996]
- the 4'-hydroxyazobenzene-2-carboxylic acid dye assay can be used to quantify biotin; Homo sapiens [Zempleni 2009]
- the N-terminal domain of hHCS recognizes the charged region of biotin acceptor protein, distinctly from the recognition by the catalytic domain; Homo sapiens [Lee 2010]
- ATP + biotin + apo-[propanoyl-CoA:carbon-dioxide ligase (ADP-forming)] -> AMP + diphosphate + [propanoyl-CoA:carbon-dioxide ligase (ADP-forming)]; Gallus gallus, Homo sapiens, Rattus norvegicus, Bos taurus, Oryctolagus cuniculus, eukaryota, Pisum sativum, Arabidopsis thaliana, Saccharomyces cerevisiae [Murthy 1974, Suzuki 1997, Dupuis 1996, Suzuki 1994, Siegel 1965, Tissot 1997, Cronan 1995]
- ATP + biotin + apo-[propanoyl-CoA:carbon-dioxide ligase (ADP-forming)] -> AMP + diphosphate + [propanoyl-CoA:carbon-dioxide ligase (ADP-forming)] (biotinyl-AMP is an intermediate); Oryctolagus cuniculus [Siegel 1965]
- ATP + biotin + apo-[propanoyl-CoA:carbon-dioxide ligase (ADP-forming)] -> AMP + diphosphate + [propanoyl-CoA:carbon-dioxide ligase (ADP-forming)] (biotinylates apopropionyl-CoA carboxylase from patients with holocarboxylase synthetase deficiency); Bos taurus [Chiba 1994]
- ATP + biotin + apo-[propanoyl-CoA:carbon-dioxide ligase (ADP-forming)] -> AMP + diphosphate + [propanoyl-CoA:carbon-dioxide ligase (ADP-forming)] (the alpha-subunit of propionyl-CoA carboxylase and its mature counterpart are competent for biotinylation); Rattus norvegicus [Taroni 1991]
- ATP + biotin + apo-[propionyl-CoA carboxylase] -> AMP + diphosphate + propionyl-CoA carboxylase (substrate is p67, the carboxyl-terminal fragment of the propionyl-CoA-carboxylase alpha subunit, the substrate is biotinylated at Lys67); Homo sapiens [Ingaramo 2009, Healy 2009]
- ATP + biotin + apo-[propionyl-CoA carboxylase] -> AMP + diphosphate + propionyl-CoA carboxylase (substrate is p67, the carboxyl-terminal fragment of the propionyl-CoA-carboxylase alpha subunit, the substrate is biotinylated at Lys67. Determination of amino acid of HCS involved in the interaction, docking of p67 near Arg508 and Ser515 within the central domain of HCS, overview); Homo sapiens [Hassan 2009]
- ATP + biotin + apo-[propionyl-CoA:carbon-dioxide ligase (ADP-forming)] -> AMP + diphosphate + [propanoyl-CoA:carbon-dioxide ligase (ADP-forming)] (HCS catalyzes the incorporation of biotin into carboxylases, holo-PCC is formed from the apo-PCC); Homo sapiens [Suzuki 1997]
- ATP + biotin + apo-[propionyl-CoA:carbon-dioxide ligase (ADP-forming)] -> AMP + diphosphate + [propanoyl-CoA:carbon-dioxide ligase (ADP-forming)] (HCS catalyzes the incorporation of biotin into carboxylases, holo-PCC is formed from the apo-PCC from biotin-deficient rat liver or human lymphoblast in the presence of d-biotin and ATP, much higher activity with apo-PCC from rat livers than from human lymphoblasts); Bos taurus [Suzuki 1997]
- ATP + biotin + apo-beta-methylcrotonyl-CoA carboxylase -> AMP + diphosphate + holo-beta-methylcrotonyl-CoA carboxylase; Homo sapiens [Dupuis 1996]
- ATP + biotin + apoacetyl-CoA carboxylase -> AMP + diphosphate + holoacetyl-CoA carboxylase (biotinylation of cytosolic ACC); Homo sapiens [Dupuis 1996]
- ATP + biotin + apocarboxyl carrier protein -> AMP + diphosphate + holocarboxyl carrier protein (HCS catalyzes the incorporation of biotin into carboxylases, recombinant apo-CCP from Escherichia coli); Bos taurus [Suzuki 1997]
- ATP + biotin + apopropionyl-CoA carboxylase -> AMP + diphosphate + holopropionyl-CoA carboxylase (biotinylation of mitochondrial PCC); Homo sapiens [Dupuis 1996]
- ATP + biotin + apopyruvate carboxylase -> AMP + diphosphate + holopyruvate carboxylase; Homo sapiens [Dupuis 1996]
- ATP + biotin + BCCP87 -> AMP + diphosphate + biotin-BCCP87 (substrate is the biotinoyl domain, BCCP87, of Escherichia coli biotin carboxyl carrier protein, BCCP, binding pattern, overview); Homo sapiens [Healy 2009]
- ATP + biotin + histone H2A -> AMP + diphosphate + biotin-histone H2A (pattern of biotin attachment and comparison to nonenzymatic biotinylation of histone H2A, none of the lysine sites within histone H2A resembles the biotin attachment consensus sequence seen in carboxylases, mechanism, overview. H2A is a poor substrate for biotin attachment compared to the apocarboxylase biotin-attachment domain); Homo sapiens [Healy 2009]
- ATP + biotin + histone H3.2 -> AMP + diphosphate + biotin-histone H3.2; Homo sapiens [Bao 2011a]
- ATP + biotin + histone H3.2 -> AMP + diphosphate + biotin-histone H3.2 (product: biotinylation of residues K9 and K18 in histone H3); Homo sapiens [Bao 2011a]
- ATP + biotin + histone H3.2 N-terminal amino acids 1-25 -> AMP + diphosphate + biotin-histone H3.2 N-terminal amino acids 1-25 (product: biotinylation of residues K9 and K18); Homo sapiens [Bao 2011a]
- ATP + biotin + p67 -> AMP + diphosphate + biotinyl-p67 (comprises the 67 C-terminal amino acids in human propionyl-CoA carboxylase, including the biotin-binding site lysine-669); Homo sapiens [Rios-Avila 2011]
- ATP + biotin + protein Syn67 -> AMP + diphosphate + protein Syn67-biotin (mutated Syn67, both N- and C-termini of HCS interact with Syn67, a polypeptide with a basic patch of lysines and arginines, and the Syn67 docking site is located near the active pocket of HCS. The target lysine in Syn67 is biotinylated by HCS only after arginine-to-glycine substitutions in Syn67 produce a histone-like peptide, binding structure, modelling, overview); Homo sapiens [Hassan 2010]
- biotinyl-5'-AMP + apocarboxylase -> AMP + holocarboxylase; Oryctolagus cuniculus [Siegel 1965]
- CTP + biotin + apo-[propanoyl-CoA:carbon-dioxide ligase (ADP-forming)] -> CMP + diphosphate + [propanoyl-CoA:carbon-dioxide ligase (ADP-forming)]; Oryctolagus cuniculus [Suzuki 1997]
- CTP + biotin + apo-[propanoyl-CoA:carbon-dioxide ligase (ADP-forming)] -> CMP + diphosphate + [propanoyl-CoA:carbon-dioxide ligase (ADP-forming)] (117% of the activity relative to ATP); Bos taurus [Chiba 1994]
- CTP + biotin + apo-[propanoyl-CoA:carbon-dioxide ligase (ADP-forming)] -> CMP + diphosphate + [propanoyl-CoA:carbon-dioxide ligase (ADP-forming)] (19% of the activity relative to ATP); Oryctolagus cuniculus [Siegel 1965]
- CTP + biotin + apo-[propanoyl-CoA:carbon-dioxide ligase (ADP-forming)] -> CMP + diphosphate + [propanoyl-CoA:carbon-dioxide ligase (ADP-forming)] (28% of the activity relative to ATP); Gallus gallus [Murthy 1974]
- CTP + biotin + apo-[propanoyl-CoA:carbon-dioxide ligase (ADP-forming)] -> CMP + diphosphate + [propanoyl-CoA:carbon-dioxide ligase (ADP-forming)] (as active as ATP); Bos taurus [Suzuki 1997]
- CTP + biotin + apo-[propionyl-CoA:carbon-dioxide ligase (ADP-forming)] -> CMP + diphosphate + [propanoyl-CoA:carbon-dioxide ligase (ADP-forming)] (CTP can totally replace ATP); Bos taurus [Suzuki 1997]
- GTP + biotin + apo-[propanoyl-CoA:carbon-dioxide ligase (ADP-forming)] -> GMP + diphosphate + [propanoyl-CoA:carbon-dioxide ligase (ADP-forming)]; Gallus gallus, Oryctolagus cuniculus [Murthy 1974, Suzuki 1997]
- GTP + biotin + apo-[propanoyl-CoA:carbon-dioxide ligase (ADP-forming)] -> GMP + diphosphate + [propanoyl-CoA:carbon-dioxide ligase (ADP-forming)] (11% of the activity relative to ATP); Oryctolagus cuniculus [Siegel 1965]
- GTP + biotin + apo-[propanoyl-CoA:carbon-dioxide ligase (ADP-forming)] -> GMP + diphosphate + [propanoyl-CoA:carbon-dioxide ligase (ADP-forming)] (46% of the activity relative to ATP); Bos taurus [Chiba 1994]
- GTP + biotin + apo-[propanoyl-CoA:carbon-dioxide ligase (ADP-forming)] -> GMP + diphosphate + [propanoyl-CoA:carbon-dioxide ligase (ADP-forming)] (50% of the activity relative to ATP); Bos taurus [Suzuki 1997]
- GTP + biotin + apo-[propionyl-CoA:carbon-dioxide ligase (ADP-forming)] -> GMP + diphosphate + [propanoyl-CoA:carbon-dioxide ligase (ADP-forming)] (GTP is approximately half as active as ATP); Bos taurus [Suzuki 1997]
- ITP + biotin + apo-[propanoyl-CoA:carbon-dioxide ligase (ADP-forming)] -> IMP + diphosphate + [propanoyl-CoA:carbon-dioxide ligase (ADP-forming)]; Gallus gallus [Murthy 1974]
- ITP + biotin + apo-[propanoyl-CoA:carbon-dioxide ligase (ADP-forming)] -> IMP + diphosphate + [propanoyl-CoA:carbon-dioxide ligase (ADP-forming)] (47% of the activity relative to ATP); Bos taurus [Chiba 1994]
- ITP + biotin + apo-[propanoyl-CoA:carbon-dioxide ligase (ADP-forming)] -> IMP + diphosphate + [propanoyl-CoA:carbon-dioxide ligase (ADP-forming)] (50% of the activity relative to ATP); Bos taurus [Suzuki 1997]
- ITP + biotin + apo-[propionyl-CoA:carbon-dioxide ligase (ADP-forming)] -> IMP + diphosphate + [propanoyl-CoA:carbon-dioxide ligase (ADP-forming)] (ITP is approximately half as active as ATP); Bos taurus [Suzuki 1997]
- the enzyme catalyzes the reactions of EC 6.3.4.10, EC 6.3.4.11, and EC 6.3.4.15, overview; products: (not stated); Homo sapiens [Yokoi 2009]
- UTP + biotin + apo-[propanoyl-CoA:carbon-dioxide ligase (ADP-forming)] -> UMP + diphosphate + [propanoyl-CoA:carbon-dioxide ligase (ADP-forming)] (24% of the activity relative to ATP); Oryctolagus cuniculus [Siegel 1965]
- UTP + biotin + apo-[propanoyl-CoA:carbon-dioxide ligase (ADP-forming)] -> UMP + diphosphate + [propanoyl-CoA:carbon-dioxide ligase (ADP-forming)] (95% of the activity relative to ATP); Gallus gallus [Murthy 1974]

Cofactors:
- ATP; Homo sapiens [Hassan 2010, Zempleni 2009, Lee 2010, Ingaramo 2009, Hassan 2009, Healy 2009, Bao 2011b, Li 2013]

Metals and ions:
- Mg2+; Homo sapiens [Zempleni 2009, Lee 2010, Ingaramo 2009, Hassan 2009, Healy 2009]
- Mg2+ (Mg2+ is probably required primarily for the synthesis of biotinyl-AMP from ATP and biotin, but not for the transfer of the biotin moiety from this intermediate to the apocarboxylase); Oryctolagus cuniculus [Siegel 1965]
- Mg2+ (required); Oryctolagus cuniculus [Siegel 1965]

Inhibitors (-):
- ADP; Gallus gallus [Murthy 1974]
- AMP; Gallus gallus [Murthy 1974]
- p-chloromercuriphenylsulfonate; Oryctolagus cuniculus [Siegel 1965]

KM:
- HCS from patients with neonatal biotin-responsive multiple carboxylase deficiency has a higher Km for biotin than normal HCS; Homo sapiens [Dupuis 1996]
- steady state kinetic analyses as a function of biotin, ATP, or a minimal biotin-accepting substrate concentration indicate similar behaviors for both isozymes, pre-steady state kinetic analysis of the second half-reaction with p76; Homo sapiens [Ingaramo 2009]
- 0.0000047 mM for biotin; Oryctolagus cuniculus [Siegel 1965]
- 0.000013 mM for biotin; Bos taurus, Oryctolagus cuniculus [Suzuki 1997, Chiba 1994]
- 0.000013 mM for biotin (pH 8, 30°C, cosubstrate apo-PCC from biotin-deficient rat liver); Bos taurus [Suzuki 1997]
- 0.000385 mM for ATP; Oryctolagus cuniculus [Siegel 1965]
- 0.0013 mM for ATP; Oryctolagus cuniculus [Siegel 1965]
- 0.0033 mM for biotin; Gallus gallus [Murthy 1974]
- 0.0056 mM for biotinyl-5'-AMP; Oryctolagus cuniculus [Siegel 1965]
- 0.02 mM for ATP; Bos taurus [Chiba 1994]
- 20 mM for ATP (pH 8, 30°C, cosubstrate apo-PCC from biotin-deficient rat liver); Bos taurus [Suzuki 1997]
- 4.1 mM for p67 (pH 8.0, 37°C); Homo sapiens [Rios-Avila 2011]

Specific activity:
- 0.514 µmol/min/mg; Bos taurus [Chiba 1994]

Function:
- malfunction (biotin deficiency, e.g. occuring in patients with BTD deficiency, in severely malnourished children in developing countries, and in individuals consuming large amounts of raw egg white which contains the protein avidin, has adverse effects on cellular and humoral immune functions, and it can lead to candida dermatitis and presented with absent delayed-hypersensitivity skin-tests responses, IgA deficiency, and subnormal percentages of T-lymphocytes in peripheral blood, overview); Homo sapiens [Zempleni 2009]
- malfunction (defective activity of holocarboxylase synthetase in the biotin cycle causes multiple carboxylase deficiency, MCD, an autosomal recessive metabolic disorder usually in the neonatal or early-onset form); Homo sapiens [Tammachote 2009]
- malfunction (deficiency in human HCS results in decreased activity of the acyl-CoA carboxylase and affects various metabolic processes); Homo sapiens [Lee 2010]
- malfunction (holocarboxylase synthetase deficiency causes multiple carboxylase deficiency, phenotypes, overview); Homo sapiens [Nyhan 2009]
- malfunction holocarboxylase synthetase, HCS, deficiency is an inborn error of biotin metabolism, leading to a multiple carboxylases deficiency. A Japanese male neonate with HCS deficiency received maternal administration of biotin from 33 weeks’ gestation, acylcarnitine profiles compared to control, phenotype, overview; Homo sapiens [Yokoi 2009]
- metabolism (holocarboxylase synthetase catalyzes the binding of the vitamin biotin to histones H3 and H4, thereby creating rare histone biotinylation marks in the epigenome. The enzyme interacts physically with euchromatic histone-lysine N-methyltransferase); Homo sapiens [Li 2013]
- metabolism (holocarboxylase synthetase governs the cellular fate of the essential micronutrient biotin, i.e. vitamin H or B7); Homo sapiens [Bailey 2010]
- metabolism (the enzyme is involved in the biotin metabolism, detailed overview); Homo sapiens [Zempleni 2009]
- metabolism (the enzyme is part of the biotin metabolism in which it catalyses the attachment of biotin to apoenzyme carboxylases); Homo sapiens [Nyhan 2009]
- physiological function (HCS catalyzes the binding of the vitamin biotin to carboxylases and histones); Homo sapiens [Hassan 2009]
- physiological function (HCS catalyzes transfer of biotin to biotin-dependent carboxylases, and the enzyme is therefore of fundamental importance for many physiological processes, including fatty acid synthesis, gluconeogenesis, and amino acid catabolism. In addition, the enzyme functions in regulating transcription initiation at several genes that code for proteins involved in biotin metabolism); Homo sapiens [Ingaramo 2009]
- physiological function (HCS co-localizes with histone H3 in human cells with physical interactions between HCS and H3. The N-terminal and C-terminal domains in HCS participate in H3 binding); Homo sapiens [Bao 2011a]
- physiological function (HCS is responsible for attaching biotin onto the biotin-dependent enzymes that reside in the cytoplasm and mitochondria); Homo sapiens [Bailey 2010]
- physiological function (HCS migrates to the nucleus at the gastrulation stage. In polytene chromosomes, it is associated to heterochromatin bands where it co-localizes with histone 3 trimethylated at lysine 9 but not with the euchromatin mark histone 3 acetylated at lysine 9. HCS associates with the hsp70 promoter. On heat-shock activation of the hsp70 promoter, HCS is displaced and the promoter region becomes enriched with the TFIIH subunits XPD and XPB and elongating RNA pol I); Drosophila melanogaster [Reyes-Carmona 2011]
- physiological function (biotinylation of lysine residues in histones by holocarboxylase synthetase is an epigenetic diet-dependent mechanism to regulate chromatin structure and gene expression); Homo sapiens [Wijeratne 2010]
- physiological function (enzyme-dependent biotinylation of heat shock protein 72 increases expression of the chemokine regulated on activation normal T-expressed and presumably secreted by HEK-293 cells); Homo sapiens [Xue 2013]
- physiological function (identification of HCS docking sites in chromatin. 4 out of 15 docking sites overlap between MCF-7 and MCF-10A cells, i.e. inositol polyphosphate-5-phosphatase A, corticotropin hormone precursor, ribosome biogenesis regulatory protein, and leptin precursor); Homo sapiens [Singh 2011]

Expression:
- down-regulated (evolutionary conserved binding site for microRNA miR-539 in the 3'-untranslated region of HCS mRNA. miR-539 decreases the expression of HCS at the level of transcription rather than translation. When miR-539 is overexpressed in transgenic cells, the abundance of both HCS and biotinylated histones decreases. The abundance of miR-539 is tissue dependent, decreasing in the order fibroblasts, kidney cells, intestinal cells, lymphoid cells. The abundance of miR-539 is significantly higher at physiological concentrations of biotin than both biotin-deficient and biotin-supplemented media in all cell lines tested); Homo sapiens [Bao 2010]

Localisation:
- HCS co-localizes with histone H3 in human cells with physical interactions between HCS and H3. The N-terminal and C-terminal domains in HCS participate in H3 binding; Homo sapiens [Bao 2011a]
- isozyme subcellular localization, immunofluorescence study, overview; Homo sapiens [Bailey 2010]
- chloroplast; Pisum sativum [Tissot 1997]
- cytoplasm; Homo sapiens [Bailey 2010, Healy 2009]
- cytoplasm (localizes predominantly in the cytoplasm); Homo sapiens [Bao 2011b]
- cytosol; Gallus gallus, Bos taurus, Pisum sativum [Murthy 1974, Suzuki 1997, Chiba 1994, Tissot 1997]
- mitochondria; Homo sapiens [Bailey 2010]
- mitochondrion; Gallus gallus, Pisum sativum, Homo sapiens [Murthy 1974, Tissot 1997, Bailey 2010]
- nucleus; Homo sapiens [Healy 2009, Bao 2011b]
- nucleus (HCS migrates to the nucleus at the gastrulation stage. In polytene chromosomes, it is associated to heterochromatin bands where it co-localizes with histone 3 trimethylated at lysine 9 but not with the euchromatin mark histone 3 acetylated at lysine 9. HCS associates with the hsp70 promoter. On heat-shock activation of the hsp70 promoter, HCS is displaced and the promoter region becomes enriched with the TFIIH subunits XPD and XPB and elongating RNA pol I); Drosophila melanogaster [Reyes-Carmona 2011]
- nucleus (the longer Met58 isoform); Homo sapiens [Bailey 2010]

Source tissue:
- brain; Rattus norvegicus [Pacheco-Alvarez 2004]
- BRL-3A cell; Rattus norvegicus [Taroni 1991]
- Caco-2 cell; Homo sapiens [Bao 2010]
- embryo; Drosophila melanogaster [Reyes-Carmona 2011]
- fibroblast; Homo sapiens [Dupuis 1996, Wijeratne 2010]
- HEK-293 cell; Homo sapiens [Bao 2011a, Bao 2010]
- HEK-293T cell; Homo sapiens [Bailey 2010]
- HeLa cell; Homo sapiens [Bailey 2010]
- IMR-90 cell; Homo sapiens [Bao 2010]
- IMR-90 cell (lung fibroblasts, quantitative determination of HCS in wild-type IMR-90 fibroblasts and in those recombinantly overexpressing human telomerase, evaluation as a cell model for investigation of HCS in epigenetic regulation, histone biotinylation in aging cells, overview); Homo sapiens [Wijeratne 2010]
- JURKAT cell; Homo sapiens [Rios-Avila 2011, Bao 2010]
- leaf; Pisum sativum [Tissot 1997]
- liver; Gallus gallus, Rattus norvegicus, Bos taurus, Oryctolagus cuniculus, Homo sapiens [Murthy 1974, Suzuki 1997, Siegel 1965, Pacheco-Alvarez 2004, Bailey 2010]
- salivary gland; Drosophila melanogaster [Reyes-Carmona 2011]
- T-lymphocyte; Homo sapiens [Bailey 2010]

Variants:
- identification of naturally occuring mutations leading to multiple carboxylase deficiency, MCD, an autosomal recessive metabolic disorder caused by HLCS deficiency, overview; Homo sapiens [Tammachote 2009]
- D571N (mutation within the biotin-binding region, HCS deficiency, biotin-responsive multiple carboxylase deficiency); Homo sapiens [Dupuis 1996]
- G518E (mutation within the biotin-binding region, HCS deficiency, biotin-responsive multiple carboxylase deficiency); Homo sapiens [Dupuis 1996]
- L216R (mutation outside the biotin-binding region, HCS deficiency, biotin-responsive multiple carboxylase deficiency); Homo sapiens [Dupuis 1996]
- N511I (mutation idientified in 2-year old patient with elevated 3-hydroxyisovalerate, 3-hydroxypropanoate, 3-methylcrotonylglycine, lactate and methylcitrate levels); Homo sapiens [Donti 2016]
- N570K (plus mutation c.1519+5GNA, idientified in 5-month old patient with elevated 3-hydroxyisovalerate, and 3-methylcrotonylglycine levels); Homo sapiens [Donti 2016]
- R508W (mutation within the biotin-binding region, HCS deficiency, biotin-responsive multiple carboxylase deficiency); Homo sapiens [Dupuis 1996]
- R565X/G326E (mutation idientified in 18-day old patient with elevated 3-hydroxyisovalerate, 3-hydroxypropanoate, 3-methylcrotonylglycine and methylcitrate levels); Homo sapiens [Donti 2016]
- R655X (mutation identified in 3-year old patient with elevated 3-hydroxybutanoate, 3-hydroxyisovalerate, 3-hydroxypropanoate, 3-methylcrotonylglycine, acetoacetate and lactate levels); Homo sapiens [Donti 2016]
- V363D (mutation outside the biotin-binding region, HCS deficiency, biotin-responsive multiple carboxylase deficiency); Homo sapiens [Dupuis 1996]
- V550M (mutation within the biotin-binding region, HCS deficiency, biotin-responsive multiple carboxylase deficiency); Homo sapiens [Dupuis 1996]

References:
[Murthy 1974] Murthy, P.N.A.; Mistry, S.P. In vitro synthesis of propionyl-CoA holocarboxylase by a partially purified mitochondrial preparation from biotin-deficient chicken liver (1974), Can. J. Biochem., 52, 800-803.
[Suzuki 1997] Suzuki, Y.; Narisawa, K. Purification and properties of bovine and human holocarboxylase synthetase (1997), Methods Enzymol., 279, 386-393.
[Taroni 1991] Taroni, F.; Rosenberg, L.E. The precursor of the biotin-binding subunit of mammalian propionyl-CoA carboxylase can be translocated into mitochondria as apo- or holoprotein (1991), J. Biol. Chem., 266, 13267-13271.
[Dupuis 1996] Dupuis, L.; Leon-del Rio, A.; Leclerc, D.; Campeau, E.; Sweetman, L.; Saudubray, J.M.; Herman, G.; Gibson, K.M.; Gravel, R.A. Clustering of mutations in the biotin-binding region of holocarboxylase synthetase in biotin-responsive multiple carboxylase deficiency (1996), Hum. Mol. Genet., 5, 1011-1016.
[Suzuki 1994] Suzuki, Y.; Aoki, Y.; Ichida, Y.; Chiba, A.; Iwamatsu, T.; Kishini, T.; Matsubara, Y.; Narisawa, K. Isolation and characterization of mutations in the human holocarboxylase synthetase cDNA (1994), Nature Genet., 8, 122-128.
[Siegel 1965] Siegel, L.; Foote, J.L.; Coon, M.J. The enzymatic synthesis of propionyl coenzyme A holocarboxylase from d-biotinyl 5'-adenylate and the apocarboxylase (1965), J. Biol. Chem., 240, 1025-1031.
[Chiba 1994] Chiba, Y.; Suzuki, Y.; Aoki, Y.; Ishida, Y.; Narisawa, K. Purification and properties of bovine liver holocarboxylase synthetase (1994), Arch. Biochem. Biophys., 313, 8-14.
[Tissot 1997] Tissot, G.; Douce, R.; Alban, C. Evidence for multiple forms of biotin holocarboxylase synthetase in pea (Pisum sativum) and in Arabidopsis thaliana: subcellular fractionation studies and isolation of cDNA clone (1997), Biochem. J., 323, 179-188.
[Cronan 1995] Cronan, J.E.; Wallace, J.C. The gene encoding the biotin-apoprotein ligase of Saccharomyces cerevisiae (1995), FEMS Microbiol. Lett., 130, 221-230.
[Pacheco-Alvarez 2004] Pacheco-Alvarez, D.; Solorzano-Vargas, R.S.; Gravel, R.A.; Cervantes-Roldan, R.; Velazquez, A.; Leon-Del-Rio, A. Paradoxical regulation of biotin utilization in brain and liver and implications for inherited multiple carboxylase deficiency (2004), J. Biol. Chem., 279, 52312-52318.
[Hassan 2010] Hassan, Y.I.; Moriyama, H.; Zempleni, J. The polypeptide Syn67 interacts physically with human holocarboxylase synthetase, but is not a target for biotinylation (2010), Arch. Biochem. Biophys., 495, 35-41.
[Bailey 2010] Bailey, L.M.; Wallace, J.C.; Polyak, S.W. Holocarboxylase synthetase: correlation of protein localisation with biological function (2010), Arch. Biochem. Biophys., 496, 45-52.
[Zempleni 2009] Zempleni, J.; Wijeratne, S.S.; Hassan, Y.I. Biotin (2009), Biofactors, 35, 36-46.
[Yokoi 2009] Yokoi, K.; Ito, T.; Maeda, Y.; Nakajima, Y.; Kurono, Y.; Sugiyama, N.; Togari, H. A case of holocarboxylase synthetase deficiency with insufficient response to prenatal biotin therapy (2009), Brain Dev., 31, 775-778.
[Tammachote 2009] Tammachote, R.; Janklat, S.; Tongkobpetch, S.; Suphapeetiporn, K.; Shotelersuk, V. Holocarboxylase synthetase deficiency: novel clinical and molecular findings (2009), Clin. Genet., 78, 88-93.
[Lee 2010] Lee, C.K.; Cheong, C.; Jeon, Y.H. The N-terminal domain of human holocarboxylase synthetase facilitates biotinylation via direct interaction with the substrate protein (2010), FEBS Lett., 584, 675-680.
[Ingaramo 2009] Ingaramo, M.; Beckett, D. Distinct amino termini of two human HCS isoforms influence biotin acceptor substrate recognition (2009), J. Biol. Chem., 284, 30862-30870.
[Nyhan 2009] Nyhan, W.L.; Willis, M.; Barshop, B.A.; Gangoiti, J. Positive newborn screen in the biochemically normal infant of a mother with treated holocarboxylase synthetase deficiency (2009), J. Inherit. Metab. Dis., 32, S79-82.
[Wijeratne 2010] Wijeratne, S.S.; Camporeale, G.; Zempleni, J. K12-biotinylated histone H4 is enriched in telomeric repeats from human lung IMR-90 fibroblasts (2010), J. Nutr. Biochem., 21, 310-316.
[Hassan 2009] Hassan, Y.I.; Moriyama, H.; Olsen, L.J.; Bi, X.; Zempleni, J. N- and C-terminal domains in human holocarboxylase synthetase participate in substrate recognition (2009), Mol. Genet. Metab., 96, 183-188.
[Healy 2009] Healy, S.; Heightman, T.D.; Hohmann, L.; Schriemer, D.; Gravel, R.A. Nonenzymatic biotinylation of histone H2A (2009), Protein Sci., 18, 314-328.
[Singh 2011] Singh, D.; Pannier, A.; Zempleni, J. Identification of holocarboxylase synthetase chromatin binding sites in human mammary cell lines using the DNA adenine methyltransferase identification technology (2011), Anal. Biochem., 413, 55-59.
[Rios-Avila 2011] Rios-Avila, L.; Prince, S.; Wijeratne, S.; Zempleni, J. A 96-well plate assay for high-throughput analysis of holocarboxylase synthetase activity (2011), Clin. Chim. Acta, 412, 735-739.
[Bao 2011a] Bao, B.; Pestinger, V.; Hassan, Y.; Borgstahl, G.; Kolar, C.; Zempleni, J. Holocarboxylase synthetase is a chromatin protein and interacts directly with histone H3 to mediate biotinylation of K9 and K18 (2011), J. Nutr. Biochem., 22, 470-475.
[Bao 2010] Bao, B.; Rodriguez-Melendez, R.; Wijeratne, S.; Zempleni, J. Biotin regulates the expression of holocarboxylase synthetase in the miR-539 pathway in HEK-293 cells (2010), J. Nutr., 140, 1546-1551.
[Reyes-Carmona 2011] Reyes-Carmona, S.; Valadez-Graham, V.; Aguilar-Fuentes, J.; Zurita, M.; Leon-Del-Rio, A. Trafficking and chromatin dynamics of holocarboxylase synthetase during development of Drosophila melanogaster (2011), Mol. Genet. Metab., 103, 240-248.
[Xue 2013] Xue, J.; Zhou, J.; Zempleni, J. Holocarboxylase synthetase catalyzes biotinylation of heat shock protein 72, thereby inducing RANTES expression in HEK-293 cells (2013), Am. J. Physiol. Cell Physiol., 305, C1240-C1245.
[Bao 2011b] Bao, B.; Wijeratne, S.S.; Rodriguez-Melendez, R.; Zempleni, J. Human holocarboxylase synthetase with a start site at methionine-58 is the predominant nuclear variant of this protein and has catalytic activity (2011), Biochem. Biophys. Res. Commun., 412, 115-120.
[Li 2013] Li, Y.; Hassan, Y.I.; Moriyama, H.; Zempleni, J. Holocarboxylase synthetase interacts physically with euchromatic histone-lysine N-methyltransferase, linking histone biotinylation with methylation events (2013), J. Nutr. Biochem., 24, 1446-1452.
[Miyao 2015] Miyao, H.; Ikeda, Y.; Shiraishi, A.; Kawakami, Y.; Sueda, S. Immobilization of immunoglobulin-G-binding domain of Protein A on a gold surface modified with biotin ligase (2015), Anal. Biochem., 484, 113-121 .
[Donti 2016] Donti, T.R.; Blackburn, P.R.; Atwal, P.S. Holocarboxylase synthetase deficiency pre and post newborn screening (2016), Mol. Genet. Metab. Rep., 7, 40-44 .